DNAAF11 (Homo sapiens): relations recorded in Comparative Toxicogenomics Database
This database curates links between chemicals and genes. Its gene-to-gene pairs are inferred by rule, often only because both genes are linked to the same chemical, so the cited papers may not show a direct effect.

DNAAF11 has its expression controlled by INS [PMID 28628672]; NOG [PMID 27188386].
DNAAF11 is affected by 3-isobutyl-1-methyl-7H-xanthine [PMID 28628672]; Arsenic [PMID 25304211]; CH-223191 [PMID 28655636]; benzo[a]pyrene [PMID 17879257, 27901495]; bisphenol A [PMID 28628672]; cisplatin [PMID 27392435]; cyclosporin A [PMID 27989131]; dexamethasone [PMID 28628672]; dorsomorphin [PMID 27188386]; indometacin [PMID 28628672]; methylarsonous acid [PMID 18448484]; nickel atom [PMID 14575637]; propanal [PMID 26079696]; silicon dioxide [PMID 23806026]; sodium arsenite [PMID 17879257, 18448484, 25879800, 29361514]; sunitinib [PMID 31533062]; trichostatin A [PMID 14575637]; valproic acid [PMID 25979313, 26272509, 27188386, 29154799].